2,3',4,4',5-pentachlorobiphenyl
Cricetulus griseus, Comparative Toxicogenomics Database, MeSH C070055

Effects on cell and tissue processes:
- [1-aminobenzotriazole results in decreased cellular response to organic cyclic compound] which results in decreased susceptibility to 2,3',4,4',5-pentachlorobiphenyl, in Lung, Cell Line, Transformed (PMID 32199159)
